Decreased, mucous
Key event 1406, AOP-Wiki

Level of organisation: Tissue
Upstream events: Reduced, PTGS1 function
Downstream events: Reduced, mucosal defense

Part of:
- NSAID induced PTGS1 inactivation to gastric ulcer (AOP 227, as key event)